Automatic matches of the figure's words to Homo sapiens gene names (unchecked): LRP6, LRP5, NLK

Caption: Inhibition of Wnt signalling by a Fz-dependent pathway.
Paper: Wnt signalling in lung development and diseases. Judit E Pongracz, et al. Respir Res. 2006;7(1):15-15. PMC1397816, F5
Pathway figure: Inhibition of Wnt signalling by a Fz-dependent pathway
